Organism: Rattus norvegicus
Assembly: Homodimer

Components:
Pfkfb2 (6-phosphofructo-2-kinase/fructose-2,6-bisphosphatase 2, UniProt Q9JJH5), 2 copies

EC: 2.7.1.105, 3.1.3.46
Rhea reactions: RHEA:15653, RHEA:17289
Evidence: biological system reconstruction evidence based on inference from background scientific knowledge used in manual assertion (ECO:0005547)
References: PMID 15581487

Complex: 6-phosphofructo-2-kinase/fructose-2,6-biphosphatase 2 complex
Complex Portal accession: CPX-2041
Also called: PFK-2:FDPase-2; 6PF-2-K:Fru-2,6-P2ASE cardiac isozyme; PF2K-Pase2 complex

Catalyzes the synthesis and degradation of fructose 2,6-bisphosphate, therefore required for both glycolysis and gluconeogenesis. Regulated in the long term at the transcriptional level but the acute reponse is controlled by the phosphorylation state of Ser-32 (By similarity).

Gene Ontology: 6-phosphofructo-2-kinase activity (GO:0003873); fructose-2,6-bisphosphate 2-phosphatase activity (GO:0004331); fructose 2,6-bisphosphate metabolic process (GO:0006003); 6-phosphofructo-2-kinase/fructose-2,6-biphosphatase complex (GO:0043540); glycolysis (GO:0006096); gluconeogenesis (GO:0006094)